A glycan

[Properties]
  Mass: 794.7
  Composition: (Gal)1 (GlcA)1 (L6dTal)1 (LRha)2

The glycan described above: (Gal)1 (GlcA)1 (L6dTal)1 (LRha)2
KEGG glycan G10162

[Cross-references]
  CCSD:
  GlyTouCan: G47994XG
  JCGGDB: JCGG-STR015215
